MNXR164253: hormone-sensitive lipase

Reaction: a triglyceride + H2O = a fatty acid + a diglyceride
Not balanced or not checked.
Compounds:
- a triglyceride (MNXM732991; metacycM:Triacylglycerides), C6H5O6*3, charge 0, SMILES [*]C(=O)OCC(COC([*])=O)OC([*])=O
- H2O (WATER; mnx:WATER), H2O, charge 0, SMILES [H]O[H]
- a fatty acid (MNXM739618; metacycM:Fatty-Acids), CO2*, charge -1, SMILES [*]C(=O)[O-]
- a diglyceride (MNXM743879; metacycM:Diacylglycerides), C3H5O3*3, charge 0, SMILES [*]OCC(CO[*])O[*]
EC numbers: 3.1.1.79 (hormone-sensitive lipase)

The same reaction in each source database:
- MetaCyc RXN-19278: a triglyceride + H2O => a diglyceride + a fatty acid + H+
